Carotenoid biosynthesis

Organism: Oryza sativa
Source: Plant Reactome R-OSA-1119449; GO: carotenoid biosynthetic process (GO:0016117)

carotenoid biosynthesis
Developed by Gramene.org

Part of: Secondary metabolism

Steps in order:

1. Geranylgeranyl-diphosphate geranylgeranyltransferase
Equation: 2 geranylgeranyl diphosphate → prephytoene diphosphate + PPi
Location: plastid stroma
Catalysed by: phytoene synthase (LOC_OS06G51290.1) (PSY1), 15-cis-phytoene synthase activity
Geranylgeranyl diphosphate is converted into prephytoene diphosphate by enzymatic activity of Phytoene synthase.
Where:
  geranylgeranyl diphosphate = 2-trans,6-trans,10-trans-geranylgeranyl diphosphate
  prephytoene diphosphate = (1R,2R,3R)-prephytoene diphosphate
Leads to: step 2

2. prephytoene diphosphate->phytoene+diphosphate
Equation: prephytoene diphosphate → phytoene + PPi
Location: plastid stroma
Catalysed by: phytoene synthase (LOC_OS06G51290.1) (PSY1), 15-cis-phytoene synthase activity
Prephytoene diphosphate is converted into phytoene by enzymatic activity of phytoene synthase.
Where:
  phytoene = all-trans-phytoene
Leads to: step 3

3. phytoene+O2+a reduced electron acceptor->phytofluene+H2O+an oxidized electron acceptor
Equation: phytoene + O2 + hydrogen donor → phytofluene + hydrogen acceptor + 2 H2O
Location: plastid stroma
Phytoene is converted into phytofluene by enzymatic activity of an unknown gene product.
Where:
  phytofluene = all-trans-phytofluene
Leads to: step 4

4. phytofluene+O2+a reduced electron acceptor->zeta-carotene+H2O+an oxidized electron acceptor
Equation: phytofluene + O2 + hydrogen donor → zeta-carotene + hydrogen acceptor + H2O
Location: plastid stroma
Phytofluene is converted into zeta-carotene by enzymatic activity of an unknown gene product.
Where:
  zeta-carotene = all-trans-zeta-carotene
Leads to: step 5

5. zeta-carotene+O2+a reduced electron acceptor->neurosporene+H2O+an oxidized electron acceptor
Equation: zeta-carotene + O2 + hydrogen donor → neurosporene + hydrogen acceptor + H2O
Location: plastid stroma
Zeta-carotene is converted into neurosporene by enzymatic activity of an unknown gene product.
Leads to: step 6

6. Carotene 7,8-desaturase
Equation: O2 + hydrogen donor + neurosporene → hydrogen acceptor + trans-lycopene + H2O
Location: plastid stroma
Catalysed by: zeta-carotene desaturase (LOC_OS07G10490.1) (Os07g0204900), 9,9'-di-cis-zeta-carotene desaturase activity (EC 1.3.5.6)
Neurosporene is converted into trans-lycopene by enzymatic activity of 9,9'-di-cis-zeta-carotene desaturase.
Where:
  trans-lycopene = lycopene
Leads to: step 16, step 7

7. trans-lycopene->gamma-carotene
Equation: trans-lycopene → gamma-carotene
Location: plastid stroma
Catalysed by: lycopene beta cyclase (LOC_OS02G09750.1) (Os02g0190600)
Trans-lycopene is converted into gamma-carotene by enzymatic activity of lycopene beta cyclase.
Leads to: step 8

8. gamma-carotene->beta-carotene
Equation: gamma-carotene → beta-carotene
Location: plastid stroma
Catalysed by: lycopene beta cyclase (LOC_OS02G09750.1) (Os02g0190600)
Gamma-carotene is converted into beta-carotene by enzymatic activity of lycopene beta cyclase.
Leads to: step 9

9. beta-carotene+O2+a reduced electron acceptor->beta-cryptoxanthin+H2O+an oxidized electron acceptor
Equation: beta-carotene + O2 + hydrogen donor → beta-cryptoxanthin + hydrogen acceptor + H2O
Location: plastid stroma
Beta-carotene is converted into beta-cryptoxanthin by enzymatic activity of an uknown gene product.
Leads to: step 10

10. beta-cryptoxanthin+O2+a reduced electron acceptor->zeaxanthin+H2O+an oxidized electron acceptor
Equation: beta-cryptoxanthin + O2 + hydrogen donor → zeaxanthin + hydrogen acceptor + H2O
Location: plastid stroma
Beta-cryptoxanthin is converted into zeaxanthin by enzymatic activity of an unknown gene product.
Leads to: step 11

11. zeaxanthin+NAD(P)H+H++O2->antheraxanthin+NAD(P)++H2O
Equation: zeaxanthin + NAD(P)H + O2 + H+ → antheraxanthin + NAD(P)+ + H2O
Location: plastid stroma
Catalysed by: zeaxanthin epoxidase (LOC_OS04G37619.1) (ZEP), zeaxanthin epoxidase activity (EC 1.14.15.21)
Zeaxanthin is converted into antheraxanthin by enzymatic activity of Zeaxanthin epoxidase.
Where:
  NAD(P)H = any of NADH, NADPH
  NAD(P)+ = any of NAD+, NADP+
Leads to: step 12, step 14

12. antheraxanthin+NAD(P)H+H++O2->violaxanthin+NAD(P)++H2O
Equation: antheraxanthin + NAD(P)H + O2 + H+ → violaxanthin + NAD(P)+ + H2O
Location: plastid stroma
Catalysed by: zeaxanthin epoxidase (LOC_OS04G37619.1) (ZEP), zeaxanthin epoxidase activity (EC 1.14.15.21)
Antheraxanthin is converted into violaxanthin by enzymatic activity of Zeaxanthin epoxidase.
Where:
  violaxanthin = all-trans-violaxanthin
Leads to: step 15, step 13

13. violaxanthin+L-ascorbate->antheraxanthin+L-dehydro-ascorbate+H2O
Equation: violaxanthin + L-ascorbate → antheraxanthin + L-dehydro-ascorbate + H2O
Location: plastid stroma
Catalysed by: Violaxanthin de-epoxidase [cytosol], violaxanthin de-epoxidase activity (EC 1.23.5.1)
Violaxanthin is converted into antheraxanthin by enzymatic activity of Violaxanthin de-epoxidase.
Where:
  Violaxanthin de-epoxidase = any of violaxanthin de-epoxidase (LOC_OS01G51860.1) (Os01g0716400), violaxanthin de-epoxidase (LOC_OS04G31040.1)
Leads to: step 12, step 14

14. antheraxanthin+L-ascorbate->zeaxanthin+L-dehydro-ascorbate+H2O
Equation: antheraxanthin + L-ascorbate → zeaxanthin + L-dehydro-ascorbate + H2O
Location: plastid stroma
Antheraxanthin is converted into zeanthin by enzymatic activity of an unknown gene product.
Leads to: step 11

15. violaxanthin->trans-neoxanthin
Equation: violaxanthin → trans-neoxanthin
Location: plastid stroma
Violaxanthin is converted into trans-neoxanthin by enzymatic activity of an unknown gene product.
Where:
  trans-neoxanthin = all-trans-neoxanthin

16. trans-lycopene->delta-carotene
Equation: trans-lycopene → delta-carotene
Location: plastid stroma
Trans-lycopene is converted into delta-carotene by enzymatic activity of an unknown gene product.
Leads to: step 17

17. delta-carotene->alpha-carotene
Equation: delta-carotene → alpha-carotene
Location: plastid stroma
Catalysed by: lycopene beta cyclase (LOC_OS02G09750.1) (Os02g0190600)
Delta-carotene is converted into alpha-carotene by enzymatic activity of lycopene beta cyclase.
Leads to: step 18

18. alpha-carotene+NADPH+O2->zeinoxanthin+NADP++H2O
Equation: alpha-carotene + O2 + NADPH → zeinoxanthin + H2O + NADP+
Location: plastid stroma
Alpha-carotene is converted into zeinoxanthin by enzymatic activity of an unknown gene product.
Leads to: step 19

19. zeinoxanthin+NADPH+O2->lutein+NADP++H2O
Equation: zeinoxanthin + O2 + NADPH → lutein + H2O + NADP+
Location: plastid stroma
Catalysed by: epsilon hydroxylase (LOC_OS10G39930.1) (Os10g0546600)
Zeinoxanthin is converted into lutein by enzymatic activity of epsilon hydroxylase.

Participating genes (7): LOC_OS04G31040, Os01g0716400, Os02g0190600, Os07g0204900, Os10g0546600, PSY1, ZEP